Olfr531 (MGI:MGI:3030365)
Organism: Mus musculus
Type: Gene Ontology causal activity model

Annotated activities:
- Or2j6 acts causally upstream of or within G protein-coupled receptor signaling pathway [sequence alignment: PMID 14611657]
- Or2j6 acts causally upstream of or within sensory perception of smell [sequence alignment: PMID 14611657]
- Or2j6 has olfactory receptor activity [sequence alignment: PMID 14611657]
Other statements:
- Or2j6 (located in membrane) [sequence alignment: PMID 14611657]